MNXR172114: reaction in the MetaNetX namespace

Reaction: Succinyl-Leu-Leu-Val-Tyr (MNXM1099646) + coumarin 120 (MNXM16857) = Succinyl-Leu-Leu-Val-Tyr-methylcoumarine amide (MNXM1099647) + H2O (WATER)
Not balanced or not checked.
Compounds:
- Succinyl-Leu-Leu-Val-Tyr (MNXM1099646; sabiorkM:30026)
- coumarin 120 (MNXM16857; chebi:51771), C10H9NO2, charge 0, SMILES CC1=CC(=O)OC2=CC(N)=CC=C12
- Succinyl-Leu-Leu-Val-Tyr-methylcoumarine amide (MNXM1099647; sabiorkM:30027)
- H2O (WATER; mnx:WATER), H2O, charge 0, SMILES [H]O[H]
EC numbers: 3.4.11

The same reaction in each source database:
- SABIO-RK 14218: H2O + Succinyl-Leu-Leu-Val-Tyr-methylcoumarine amide = NH2Mec + Succinyl-Leu-Leu-Val-Tyr
